Reaction: L-lysine (MNXM1364268) + L-isoleucine (MNXM728337) + L-phenylalanine (MNXM741664) = Lysyl-Phenylalanyl-Isoleucine (MNXM744786) + 2 H2O (WATER)
Mass and charge balanced.

The same reaction in each source database:
- BiGG: L-Isoleucine + L-Lysine + L-Phenylalanine = 2 H2O H2O + Lysyl-Phenylalanyl-Isoleucine

Names: Metabolism (Formation/Degradation) of LysPheIle

Source identifiers: BiGG LYSPHEILEr
MetaNetX MNXR159497
